leucopelargonidin and leucocyanidin biosynthesis

Organisms with evidence: Catharanthus roseus, Arabidopsis thaliana, Petunia x hybrida, Populus tremuloides, Populus trichocarpa, Saussurea medusa, Ginkgo biloba
Source: MetaCyc

Identifier: PWY1F-823
Pathway class: Leucoanthocyanidin (flavan-3,4-diols) Biosynthesis
Linked pathways: proanthocyanidins biosynthesis from flavanols -> anthocyanin biosynthesis; (2R,3S,4S)-leucocyanidin -> proanthocyanidins biosynthesis from flavanols -> anthocyanin biosynthesis; (2R,3S,4S)-leucopelargonidin -> proanthocyanidins biosynthesis from flavanols -> anthocyanin biosynthesis; (+)-dihydrokaempferol -> flavonoid biosynthesis; (2S)-naringenin -> flavonoid biosynthesis
Expected taxonomic range: Spermatophyta

Reaction steps:
1. (+)-dihydrokaempferol + a reduced [NADPH-hemoprotein reductase] + oxygen => (+)-taxifolin + an oxidized [NADPH-hemoprotein reductase] + H2O + H+ (EC 1.14.14.82; RXN-525)
   enzyme: (+)-dihydrokaempferol 3'-hydroxylase [Catharanthus roseus], encoded by CYP75A8 (Q9ZRY0)
   enzyme: dihydrokaempferol,NADPH:oxygen oxidoreductase (3-hydroxylating) [Arabidopsis thaliana], encoded by CYP75B1 (At5g07990)
   enzyme: flavonoid 3'-hydroxylase, gene not recorded
   enzyme: flavonoid 3'-hydroxylase [Petunia x hybrida], encoded by Ht1
2. (2S)-eriodictyol + 2-oxoglutarate + oxygen => (+)-taxifolin + succinate + CO2 (EC 1.14.11.9; RXN-7775)
   enzyme: eriodictyol,2-oxoglutarate:oxygen oxidoreductase [Petunia x hybrida], encoded by AN3 (Q07353)
   enzyme: flavanone 3β-hydroxylase, gene not recorded; inhibited by potassium cyanide, EDTA, diethyldithiocarbamate
   enzyme: eriodictyol,2-oxoglutarate:oxygen oxidoreductase [Arabidopsis thaliana], encoded by F3H (At3g51240)
   enzyme: flavanone 3β-hydroxylase, gene not recorded
3. (+)-taxifolin + NADPH + 2 H+ => (2R,3S,4S)-leucocyanidin + NADP+ (EC 1.1.1.219; RXN-600)
   enzyme: dihydroquercetin 4-reductase [Populus tremuloides], encoded by DFR (Q8GV52)
   enzyme: (+)-taxifolin 4-reductase, gene not recorded (protein dihydroflavonol 4-reductase)
   enzyme: dihydroquercetin 4-reductase [Populus trichocarpa], encoded by DFR2 (B9H4D5), DFR1 (B9GRL5)
   enzyme: dihydroquercetin 4-reductase, gene not recorded (protein dihydroflavonol-4-reductase); activated by ethene, 2-cis-abscisate
   enzyme: (+)-taxifolin 4-reductase, gene not recorded (protein dihydroflavonol 4-reductase); inhibited by p-hydroxymercuribenzoate
   enzyme: dihydroquercetin 4-reductase, gene not recorded (protein dihydroflavonol-4-reductase); activated by ethene
   enzyme: (+)-taxifolin 4-reductase [Saussurea medusa], encoded by DFR (A5Z0G1)
   enzyme: dihydroquercetin 4-reductase [Arabidopsis thaliana], encoded by TT3
   enzyme: dihydroquercetin 4-reductase [Ginkgo biloba], encoded by DFR1, DFR3
   follows step 1
4. (+)-dihydrokaempferol + NADPH + H+ => (2R,3S,4S)-leucopelargonidin + NADP+ (EC 1.1.1.219; DIHYDROKAEMPFEROL-4-REDUCTASE-RXN)
   enzyme: (+)-dihydrokaempferol 4-reductase [Saussurea medusa], encoded by DFR (A5Z0G1)
   enzyme: (+)-dihydrokaempferol 4-reductase, gene not recorded (protein dihydroflavonol 4-reductase)
   enzyme: (+)-dihydrokaempferol 4-reductase, gene not recorded (protein dihydroflavonol 4-reductase); inhibited by p-hydroxymercuribenzoate
   enzyme: dihydrokaempferol 4-reductase, gene not recorded (protein dihydroflavonol-4-reductase); activated by 2-cis-abscisate, salicylate
   enzyme: dihydrokaempferol 4-reductase [Arabidopsis thaliana], encoded by TT3
   enzyme: dihydrokaempferol 4-reductase [Ginkgo biloba], encoded by DFR2

Genes (10): CYP75A8, CYP75B1, Ht1, AN3, F3H, DFR, DFR2, DFR1, TT3, DFR3
